Participants:
- an N(4)-{beta-D-GlcNAc-(1->2)-alpha-D-Man-(1->3)-[beta-D-Gal-(1->4)-beta-D-GlcNAc-(1->2)-alpha-D-Man-(1->6)]-beta-D-Man-(1->4)-beta-D-GlcNAc-(1->4)-[alpha-L-Fuc-(1->6)]-beta-D-GlcNAc}-L-asparaginyl-[protein]: GENERIC:20254; reactive part an N(4)-{beta-D-GlcNAc-(1->2)-alpha-D-Man-(1->3)-[beta-D-Gal-(1->4)-beta-D-GlcNAc-(1->2)-alpha-D-Man-(1->6)]-beta-D-Man-(1->4)-beta-D-GlcNAc-(1->4)-[alpha-L-Fuc-(1->6)]-beta-D-GlcNAc}-L-Asn residue (CHEBI:233511)
- UDP-N-acetyl-alpha-D-glucosamine [UDP-N-acetyl-α-D-glucosamine(2−)]: CHEBI:57705; formula C17H25N3O17P2, charge -2; SMILES CC(=O)N[C@H]1[C@@H](OP(=O)([O-])OP(=O)([O-])OC[C@H]2O[C@@H](n3ccc(=O)[nH]c3=O)[C@H](O)[C@@H]2O)O[C@H](CO)[C@@H](O)[C@@H]1O
- an N(4)-{beta-D-GlcNAc-(1->2)-alpha-D-Man-(1->3)-[beta-D-GlcNAc-(1->4)]-[beta-D-Gal-(1->4)-beta-D-GlcNAc-(1->2)-alpha-D-Man-(1->6)]-beta-D-Man-(1->4)-beta-D-GlcNAc-(1->4)-[alpha-L-Fuc-(1->6)]-beta-D-GlcNAc}-L-asparaginyl-[protein]: GENERIC:20268; reactive part an N(4)-{beta-D-GlcNAc-(1->2)-alpha-D-Man-(1->3)-[beta-D-GlcNAc-(1->4)]-[beta-D-Gal-(1->4)-beta-D-GlcNAc-(1->2)-alpha-D-Man-(1->6)]-beta-D-Man-(1->4)-beta-D-GlcNAc-(1->4)-[alpha-L-Fuc-(1->6)]-beta-D-GlcNAc}-L-Asn residue (CHEBI:233508)
- UDP [UDP(3−)]: CHEBI:58223; formula C9H11N2O12P2, charge -3; SMILES O=c1ccn([C@@H]2O[C@H](COP(=O)([O-])OP(=O)([O-])[O-])[C@@H](O)[C@H]2O)c(=O)[nH]1
- H(+) [hydron]: CHEBI:15378; formula H, charge 1; SMILES [H+]
Reaction SMILES (left to right): *N[C@@H](CC(=O)N[C@@H]1O[C@H](CO[C@]2([H])O[C@@H](C)[C@@H](O)[C@@H](O)[C@@H]2O)[C@@H](O[C@@H]2O[C@H](CO)[C@@H](O[C@@H]3O[C@H](CO[C@H]4O[C@H](CO)[C@@H](O)[C@H](O)[C@@H]4O[C@@H]4O[C@H](CO)[C@@H](O[C@@H]5O[C@H](CO)[C@H](O)[C@H](O)[C@H]5O)[C@H](O)[C@H]4NC(C)=O)[C@@H](O)[C@H](O[C@H]4O[C@H](CO)[C@@H](O)[C@H](O)[C@@H]4O[C@@H]4O[C@H](CO)[C@@H](O)[C@H](O)[C@H]4NC(C)=O)[C@@H]3O)[C@H](O)[C@H]2NC(C)=O)[C@H](O)[C@H]1NC(C)=O)C(*)=O.CC(=O)N[C@H]1[C@@H](OP(=O)([O-])OP(=O)([O-])OC[C@H]2O[C@@H](N3C=CC(=O)NC3=O)[C@H](O)[C@@H]2O)O[C@H](CO)[C@@H](O)[C@@H]1O>>*N[C@@H](CC(=O)N[C@@H]1O[C@H](CO[C@]2([H])O[C@@H](C)[C@@H](O)[C@@H](O)[C@@H]2O)[C@@H](O[C@@H]2O[C@H](CO)[C@@H](O[C@@H]3O[C@H](CO[C@H]4O[C@H](CO)[C@@H](O)[C@H](O)[C@@H]4O[C@@H]4O[C@H](CO)[C@@H](O[C@@H]5O[C@H](CO)[C@H](O)[C@H](O)[C@H]5O)[C@H](O)[C@H]4NC(C)=O)[C@@H](O[C@@H]4O[C@H](CO)[C@@H](O)[C@H](O)[C@H]4NC(C)=O)[C@H](O[C@H]4O[C@H](CO)[C@@H](O)[C@H](O)[C@@H]4O[C@@H]4O[C@H](CO)[C@@H](O)[C@H](O)[C@H]4NC(C)=O)[C@@H]3O)[C@H](O)[C@H]2NC(C)=O)[C@H](O)[C@H]1NC(C)=O)C(*)=O.O=C1C=CN([C@@H]2O[C@H](COP(=O)([O-])OP(=O)([O-])[O-])[C@@H](O)[C@H]2O)C(=O)N1.[H+]
Status: approved, chemically balanced.

Enzymes curated in Swiss-Prot (3 proteins, 3 organisms):
- Homo sapiens (Human): MGAT3, Beta-1,4-mannosyl-glycoprotein 4-beta-N-acetylglucosaminyltransferase (Q09327; physiological direction left-to-right; experimental; PMID:37632720)
- Mus musculus (Mouse): Mgat3, Beta-1,4-mannosyl-glycoprotein 4-beta-N-acetylglucosaminyltransferase (Q10470; physiological direction left-to-right; by similarity)
- Rattus norvegicus (Rat): Mgat3, Beta-1,4-mannosyl-glycoprotein 4-beta-N-acetylglucosaminyltransferase (Q02527; physiological direction left-to-right; by similarity)

Literature: PMID:37632720

These participants make up RHEA:85375: an N(4)-{beta-D-GlcNAc-(1->2)-alpha-D-Man-(1->3)-[beta-D-Gal-(1->4)-beta-D-GlcNAc-(1->2)-alpha-D-Man-(1->6)]-beta-D-Man-(1->4)-beta-D-GlcNAc-(1->4)-[alpha-L-Fuc-(1->6)]-beta-D-GlcNAc}-L-asparaginyl-[protein] + UDP-N-acetyl-alpha-D-glucosamine = an N(4)-{beta-D-GlcNAc-(1->2)-alpha-D-Man-(1->3)-[beta-D-GlcNAc-(1->4)]-[beta-D-Gal-(1->4)-beta-D-GlcNAc-(1->2)-alpha-D-Man-(1->6)]-beta-D-Man-(1->4)-beta-D-GlcNAc-(1->4)-[alpha-L-Fuc-(1->6)]-beta-D-GlcNAc}-L-asparaginyl-[protein] + UDP + H(+)
